Reaction: 1-acylglycerol (18:2(9Z,12Z)) + H2O = (9Z,12Z)-octadecadienoate + glycerol
Not balanced or not checked.

The same reaction in each source database:
- BiGG: Glycerol + H+ + Linoleic acid (all cis C18:2) n-6 = H2O H2O + 1-acylglycerol (18:2(9Z,12Z))

Names: 1-acylglycerol acylhydrolase (18:2(9Z,12Z))

Source identifiers: BiGG MAGAH1829Z12Z_c
MetaNetX MNXR159525
